5-Aminopentanal
KEGG compound C12455

Properties
  Formula: C5H11NO
  Exact mass: 101.0841
  Mol weight: 101.15

Reactions
  Cadaverine + H2O + Oxygen <=> 5-Aminopentanal + Ammonia + Hydrogen peroxide (R06740, EC 1.4.3.21)
  5-Aminopentanal <=> Piperideine (R06741)
  Cadaverine + 2-Oxoglutarate <=> 5-Aminopentanal + L-Glutamate (R12214, EC 2.6.1.82)
  5-Aminopentanal + NAD+ + H2O <=> 5-Aminopentanoate + NADH + H+ (R12215, EC 1.2.1.19)

Pathways
  Lysine degradation (map00310)
  Tropane, piperidine and pyridine alkaloid biosynthesis (map00960)
  Metabolic pathways (map01100)
  Biosynthesis of secondary metabolites (map01110)
  Microbial metabolism in diverse environments (map01120)

Modules
  Lysine degradation, bacteria, L-lysine => succinate (M00956)

Cross-references
  PubChem: 582845
  ChEBI: 31130
  NIKKAJI: J492.786I
